Organism: Homo sapiens
Source: CollecTRI2
Regulator class: other regulator or complex
Content: signed links from curated resources and from text mining of abstracts (ExTRI2); counts in brackets are statements of an increase or a decrease

Repressed targets (1):
- CAT (catalase): GOA

Regulator: NOS2 (nitric oxide synthase 2)
